Biosynthetic pathway of the mcm5s2U modification
Urm1: A Non-Canonical UBL. Martin Termathe, et al. Biomolecules. 2021 Feb;11(2):139. PMC7911844, F2

Biosynthetic pathway of the mcm5s2U modification. The schematic representation of the Urm1 pathway focuses on the sulfur flow (displayed as yellow balls) inside a yeast cell. Only the core components are displayed for clarity. For details see main text.

Possible Homo sapiens genes, matched automatically to the figure's text: URM1, NFS1, MT-TA
